Metabolic and Cellular Compartments of Acetyl-CoA in the Healthy and Diseased Brain
Metabolic and Cellular Compartments of Acetyl-CoA in the Healthy and Diseased Brain. Agnieszka Jankowska-Kulawy, et al. Int J Mol Sci. 2022 Sep;23(17):10073. PMC9456256, F4

Acetyl-CoA metabolism in endoplasmic reticulum and nucleus. Acetyl-CoA is transported from the cytoplasm to endoplasmic reticulum by the acetyl-CoA transporter 1. It may be taken up directly from cytoplasm or generated by ACLY or ACSS2, forming functional complexes with AT1. Structurally competent proteins are then acetylated in ER lumen by protein acetyltransferases and released by a secretory pathway. Misfolded and damaged proteins are directed to autophagosomes. The nuclear membrane is fully permeable to cytoplasmic acetyl-CoA. However, some amounts of this metabolite are synthesised within the nucleus by ACLY, ACSS2 or PDHC from respective precursor metabolites. They provide acetyl-CoA directly to HATs, which acetylates multiple histones, thereby regulating expression of different parts of the genome.

Automatic matches of the figure's words to Homo sapiens gene names (unchecked): ACOT1, ACLY, ACSS2, ATP8A2, AGTR1, ATM, SLC33A1, PGR-AS1
